Ortholog: auxin efflux carrier family protein
KEGG ortholog K24139
Symbol: PILS, ECM3

## Functional classification
KEGG Orthology (KO) > Brite Hierarchies > Protein families: signaling and cellular processes > Transporters
Transporters > Other transporters > Electrochemical potential-driven transporters

## Genes in model organisms
Saccharomyces cerevisiae (budding yeast): YBR287W, YLR152C, YNL095C, ECM3
Arabidopsis thaliana (thale cress): AT1G20925, AT1G71090, AT1G76520, AT1G76530, AT2G17500, AT5G01990, AT5G65980
Schizosaccharomyces pombe (fission yeast): SPOM_SPAC5D6.04
Oryza sativa japonica (Japanese rice): 4327495, 4342978, 4344852, 4347808, 4347809, 9272362

## Cross-references
COG: COG0679
TC: 2.A.69.2

## References
Raupach EA et al. Evidence for Regulation of ECM3 Expression by Methylation of Histone H3 Lysine 4 and Intergenic Transcription in Saccharomyces cerevisiae. G3 (Bethesda) 6:2971-81 (2016) doi:10.1534/g3.116.033118
Barbez E et al. A novel putative auxin carrier family regulates intracellular auxin homeostasis in plants. Nature 485:119-22 (2012) doi:10.1038/nature11001
